iECO103_1326: purine metabolism
Organism: Escherichia coli O103:H2 str. 12009
1 reaction and 1 gene.

- ATP + DAMP <=> ADP + DADP in the cytosol. Deoxyadenylate kinase (EC 2.7.4.11, 2.7.4.13, 2.7.4.3), encoded by adk [ECO103_0450].